Curated chemical-gene interactions, Comparative Toxicogenomics Database
Organism: organism not stated

The compound results in decreased expression of protein:
- PCNA (PMID 20635587)

The compound results in decreased activity of protein:
- TPO (PMID 6205111)

Compound: Methimazole (MeSH D008713)
